Organism: Streptococcus pyogenes serotype M1

Sub-pathway: D-glyceraldehyde 3-phosphate and glycerone phosphate from D-glucose
Step 2 of 4: Glucose-6-phosphate isomerase, gene pgi (SPy_0215), UniProt Q9A1L1, EC 5.3.1.9
  alpha-D-glucose 6-phosphate = beta-D-fructose 6-phosphate [RHEA:11816]
  Location: Cytoplasm
  Evidence for the pathway: by sequence model
Step 3 of 4: ATP-dependent 6-phosphofructokinase, gene pfkA (SPy_1283), UniProt Q99ZD0, EC 2.7.1.11
  beta-D-fructose 6-phosphate + ATP = beta-D-fructose 1,6-bisphosphate + ADP + H(+) [RHEA:16109]
  Cofactors: Mg(2+)
  Regulation: Allosterically activated by ADP and other diphosphonucleosides, and allosterically inhibited by phosphoenolpyruvate.
  Location: Cytoplasm
  Evidence for the pathway: by sequence model
Step 4 of 4: Fructose-bisphosphate aldolase, gene fba (SPy_1889), UniProt P68905, EC 4.1.2.13
  beta-D-fructose 1,6-bisphosphate = D-glyceraldehyde 3-phosphate + dihydroxyacetone phosphate [RHEA:14729]
  Cofactors: Zn(2+)
  Function: Catalyzes the aldol condensation of dihydroxyacetone phosphate (DHAP or glycerone-phosphate) with glyceraldehyde 3-phosphate (G3P) to form fructose 1,6-bisphosphate (FBP) in gluconeogenesis and the reverse reaction in glycolysis.

Sub-pathway: D-glyceraldehyde 3-phosphate from glycerone phosphate
Step 1 of 1: Triosephosphate isomerase, gene tpiA (SPy_0613), UniProt P69887, EC 5.3.1.1
  D-glyceraldehyde 3-phosphate = dihydroxyacetone phosphate [RHEA:18585]
  Location: Cytoplasm
  Function: Involved in the gluconeogenesis. Catalyzes stereospecifically the conversion of dihydroxyacetone phosphate (DHAP) to D-glyceraldehyde-3-phosphate (G3P).
  Evidence for the pathway: by sequence model

Sub-pathway: pyruvate from D-glyceraldehyde 3-phosphate
Step 1 of 5: Glyceraldehyde-3-phosphate dehydrogenase, gene gap (SPy_0274), UniProt P0C0G7, EC 1.2.1.12
  D-glyceraldehyde 3-phosphate + phosphate + NAD(+) = (2R)-3-phospho-glyceroyl phosphate + NADH + H(+) [RHEA:10300]
  Location: Cytoplasm
  Evidence for the pathway: curator inference
Step 2 of 5: Phosphoglycerate kinase, gene pgk (SPy_1881), UniProt P68897, EC 2.7.2.3
  (2R)-3-phosphoglycerate + ATP = (2R)-3-phospho-glyceroyl phosphate + ADP [RHEA:14801]
  Location: Cytoplasm
Step 3 of 5: 2,3-bisphosphoglycerate-dependent phosphoglycerate mutase, gene gpmA (SPy_1429), UniProt Q99Z29, EC 5.4.2.11
  (2R)-2-phosphoglycerate = (2R)-3-phosphoglycerate [RHEA:15901]
  Evidence for the pathway: by sequence model
Step 4 of 5: Enolase, gene eno (SPy_0731), UniProt P69949, EC 4.2.1.11
  (2R)-2-phosphoglycerate = phosphoenolpyruvate + H2O [RHEA:10164]
  Cofactors: Mg(2+)
  Location: Cytoplasm. Secreted. Cell surface
  Function: Catalyzes the reversible conversion of 2-phosphoglycerate (2-PG) into phosphoenolpyruvate (PEP). It is essential for the degradation of carbohydrates via glycolysis.
  Function: 'Moonlights' as a plasminogen receptor and plasmin activator. Binds host (human) plasminogen in vitro; enhances the activity of host tissue-specific plasminogen activator (tPA) (PubMed:36701429).
  Evidence for the pathway: by sequence model

Pathway: glycolysis (carbohydrate degradation) in Streptococcus pyogenes serotype M1.
